Pathway figure: Impact of osmotic stress on central carbon metabolism
Paper: Specificity of the osmotic stress response in Candida albicans highlighted by quantitative proteomics. Mette D. Jacobsen, et al. Sci Rep. 2018;8:14492. PMC6160413, F6
Automatic matches of the figure's words to Homo sapiens gene names (unchecked): FBP1, TIA1, TPI1, GPD1, ENO2, ACO1, ACO2, GPD2, PDA1, TDH, MDH2, CIT

Caption: Impact of osmotic stress on central carbon metabolism. (a) Pathway annotation illustrating those enzymes that were detected, and their fold changes in response to the osmotic stress (see scale, top left). Any enzyme not detected in these experiments is coloured grey. The changes in selected representative proteins are illustrated in panel (b). For some proteins, it was possible to compare the proteome data with transcriptomic data generated by Enjalbert et al. in terms of relative expression of specific proteins compared to the cognate transcripts (c).
